Organism: Mus musculus
Source: PhosphoSitePlus kinase-substrate dataset
Notation: residue and position, then seven residues on each side, with modifiable residues in lower case

Substrates (2):
- Mapk8 (mitogen-activated protein kinase 8): T183 AGtsFMMtPyVVtRY in Pkinase (in vivo and in vitro); Y185 tsFMMtPyVVtRYYR in Pkinase (in vivo and in vitro)
- Mapk9 (mitogen-activated protein kinase 9): T183 ACTNFMMtPyVVtRY in Pkinase (in vivo, human kinase); Y185 TNFMMtPyVVtRYYR in Pkinase (in vivo, human kinase); T183 ACTNFMMtPyVVtRY in Pkinase (in vivo and in vitro); Y185 TNFMMtPyVVtRYYR in Pkinase (in vivo and in vitro)

Kinase: Map2k4 (mitogen-activated protein kinase kinase 4)
